Kinase: CDK10 (cyclin dependent kinase 10)
Species: Homo sapiens
Database: PhosphoSitePlus kinase-substrate dataset
Notation: residue and position, then seven residues on each side, with modifiable residues in lower case

Substrates (1):
- ETS2 (ETS proto-oncogene 2, transcription factor): S220 PKGGLLDsMCPAstP (in vitro); S225 LDsMCPAstPsVLSS (in vitro)
